An enzyme

[Reaction]
  benzene-1,4-diol + O2 = (2Z,4E)-4-hydroxy-6-oxohexa-2,4-dienoate

[Reactions in KEGG]
  Hydroquinone + Oxygen <=> cis,cis-4-Hydroxymuconic semialdehyde (R05246)

[Substrates]
  benzene-1,4-diol; O2

[Products]
  (2Z,4E)-4-hydroxy-6-oxohexa-2,4-dienoate

[Pathways]
  Chlorocyclohexane and chlorobenzene degradation (map00361)
  Microbial metabolism in diverse environments (map01120)

The enzyme described above: hydroquinone 1,2-dioxygenase
EC 1.13.11.66
Class: Oxidoreductases > Acting on single donors with incorporation of molecular oxygen (oxygenases) > With incorporation of two atoms of oxygen
Systematic name: benzene-1,4-diol:oxygen 1,2-oxidoreductase (ring-opening)
Also called: hydroquinone dioxygenase; benzene-1,4-diol:oxygen 1,2-oxidoreductase (decyclizing)

[Comment]
  The enzyme is an extradiol-type dioxygenase, and is a member of the nonheme-iron(II)-dependent dioxygenase family. It catalyses the ring cleavage of a wide range of hydroquinone substrates to produce the corresponding 4-hydroxymuconic semialdehydes.

[Orthologs]
  hydroquinone 1,2-dioxygenase (linE, K15240)

[History]
  EC 1.13.11.66 created 2012

[References]
  Miyauchi K et al. Cloning and sequencing of a novel meta-cleavage dioxygenase gene whose product is involved in degradation of gamma-hexachlorocyclohexane in Sphingomonas paucimobilis. J Bacteriol 181:6712-9 (1999) PMID:10542173
  Moonen MJ et al. Hydroquinone dioxygenase from pseudomonas fluorescens ACB: a novel member of the  family of nonheme-iron(II)-dependent dioxygenases. J Bacteriol 190:5199-209 (2008) PMID:18502867
  Shen W et al. Cloning and characterization of a gene cluster involved in the catabolism of p-nitrophenol from Pseudomonas putida DLL-E4. Bioresour Technol 101:7516-22 (2010) PMID:20466541
